Meclofenamic Acid
Homo sapiens, Comparative Toxicogenomics Database, MeSH D008469

Meclofenamic Acid results in decreased activity of protein:
- AKR1C1, AKR1C2, AKR1C3 (PMID 19010312)
- SULT1A1, SULT1E1 (PMID 17073578)
- AKR1C4 (PMID 27163852)
- ALOX5 (PMID 3020588)

Meclofenamic Acid results in increased expression of mRNA:
- HSPA7 (PMID 10328874)

Meclofenamic Acid results in decreased expression of protein:
- SELL (PMID 12147693)

Interactions in context:
- Meclofenamic Acid inhibits the reaction [SLC16A2 protein results in increased uptake of Triiodothyronine] (PMID 28119167)
- Meclofenamic Acid inhibits the reaction [Lipopolysaccharides results in increased expression of TNF protein] (PMID 10328874)
- Meclofenamic Acid inhibits the reaction [UGT2B7 protein results in increased chemical synthesis of aldosterone 18-glucuronide] (PMID 19740398)
- Meclofenamic Acid inhibits the reaction [UGT2B7 protein results in increased glucuronidation of Aldosterone] (PMID 19740398)

Effects on cell and tissue processes:
- Meclofenamic Acid results in increased cell death, in Blood, Cell Line, Tumor (PMID 27099147)
- Meclofenamic Acid metabolite results in increased protein modification process, in Microsomes, Liver (PMID 26528891)
- Meclofenamic Acid inhibits the reaction [15-Hydroxy-11 alpha,9 alpha-(epoxymethano)prosta-5,13-dienoic Acid results in increased vasoconstriction], in Placenta, Arteries (PMID 1415690)
